EC 3.4.22.45: helper-component proteinase (BRENDA) (part 1 of 3)
Reaction: hydrolyses a Gly-/-Gly bond at its own C-terminus, commonly in the sequence -Tyr-Xaa-Val-Gly-/-Gly, in the processing of the potyviral polyprotein
Class: Hydrolases > Acting on peptide bonds (peptidases) > Cysteine endopeptidases
Synonyms: HC-Pro, HC-Pro protein, HC-Pro proteinase, HcPro, helper component protease, helper component proteinase, helper component-protease, helper component-proteinase, helper-component proteinase, More, potyvirus helper component proteinase, strong silencing suppressor P1

Protein in tobacco etch virus: studied in [Kasschau 1995, Maia 1996b, Carrington 1992, Torres-Barcelo 2008, Ma 2009, Torres-Barcelo 2010a, Torres-Barcelo 2010b, Haikonen 2013b, Valli 2018]; i.e. TEV, ssRNA positive-strand virus, no DNA stage [Verchot-Lubicz 2004b]; i.e. TEV [Ruiz-Ferrer 2004]; Q000U0 (polyprotein; TEV) [Ala-Poikela 2011]
Natural substrates and products in tobacco etch virus: HC-Pro + H2O -> ? (the helper component proteinase HC-Pro is a multifunctional protein with three domains: the N-terminal third contributes to viral replication and aphid transmission, the central domain is required for viral vascular transport, and the C-terminal third contains the proteolytic domain. Proteolytic procession occurs at a Gly-Gly bond at its C-terminus. A Tyr-Xaa-Val-Gly-Gly sequence surrounding the cleavage site is highly conserved. The residues Cys649 and His722 within the proteolytic domain are essential for proteolysis) [Kasschau 1995]; HC-Pro + H2O -> ? [Maia 1996b]; HC-Pro + H2O -> ? (proteolytc procession occurs between Gly763-Gly764) [Carrington 1992]; the enzyme is essential for viral infection of plants and acts as post-transcriptional gene silencer by interferring with miRNA-controlled developmental pathways [Verchot-Lubicz 2004b]; potyvirus helper component + H2O -> ? [Verchot-Lubicz 2004b, Haikonen 2013b]; the helper component proteinase of tobacco etch virus interacts translation initiation factors with both eIF4E and eIF(iso)4E from Nicotiana tabacum and to a lesser extent from Solanum tuberosum, with interactions with eIF(iso)4E being stronger, analysis by yeast two-hybrid system assay [Ala-Poikela 2011]
Substrates and products in tobacco etch virus: the cleavage site is highly conserved at P4, P2, P1, and P1' positions [Verchot-Lubicz 2004b]; potyvirus helper component + H2O -> ? (the enzyme cleaves at the C-terminal Gly-/-Gly bond) [Verchot-Lubicz 2004b]; potyvirus helper component + H2O -> ? [Ruiz-Ferrer 2004]
Metals and ions in tobacco etch virus: Mg2+ (required for activity) [Verchot-Lubicz 2004b]
Specific activity in tobacco etch virus: TEV virion binding activity of the recombinant enzyme expressed in Pichia pastoris, overview [Ruiz-Ferrer 2004]
Function in tobacco etch virus: physiological function (the helper component proteinase of tobacco etch virus interacts translation initiation factors with both eIF4E and eIF(iso)4E from Nicotiana tabacum and to a lesser extent from Solanum tuberosum, with interactions with eIF(iso)4E being stronger. Roles for HCpro and/or translation factors in the potyvirus infection cycle) [Ala-Poikela 2011]; physiological function (the enzyme interacts with the microtubule-associated protein HIP2 in host cells) [Haikonen 2013b]; metabolism (interaction with HCPro interacting protein 2 (HIP2) and blocking of HIP2 activity. Interaction with translation initiation factor eIF4E/eIF(iso)4E and recruitment of translation initiation factors. Interaction with viral proteins VPg and CI and allocation of the proteins at the tip of virions) [Valli 2018]
Source tissue in tobacco etch virus: virus on leaves of Nicotiana benthamiana [Ala-Poikela 2011]
Variants in tobacco etch virus: C649S (active site mutant, no activity) [Kasschau 1995]; C694S (mutant is proteolytically active and capable of cell-to-cell and long-distance movements) [Kasschau 1995]; D715E (mutant is proteolytically active and capable of cell-to-cell and long-distance movements) [Kasschau 1995]; H722S (active site mutant, no activity) [Kasschau 1995]; S610T (mutant is proteolytically active and capable of cell-to-cell and long-distance movements) [Kasschau 1995]; A387E (no RNA silencing suppressor activity, Nicotiana benthamiana plant inoculated with infectious transcript shows no etching) [Torres-Barcelo 2008]; C390W (no RNA silencing suppressor activity, Nicotiana benthamiana plant inoculated with infectious transcript shows no etching) [Torres-Barcelo 2008]; D421N (no RNA silencing suppressor activity, Nicotiana benthamiana plant inoculated with infectious transcript shows no etching) [Torres-Barcelo 2008]; E273A (no RNA silencing suppressor activity, Nicotiana benthamiana plant inoculated with infectious transcript shows no etching) [Torres-Barcelo 2008]; E299A/D300A (RNA silencing suppressor activity reduced compared to wild-type, Nicotiana benthamiana plant inoculated with infectious transcript shows no etching) [Torres-Barcelo 2008]; E360A/D361A (RNA silencing suppressor activity reduced compared to wild-type, Nicotiana benthamiana plant inoculated with infectious transcript shows mild etching) [Torres-Barcelo 2008]; E443K (RNA silencing suppressor activity increased compared to wild-type, Nicotiana benthamiana plant inoculated with infectious transcript shows etching) [Torres-Barcelo 2008]; E452D (RNA silencing suppressor activity similar to wild-type, Nicotiana benthamiana plant inoculated with infectious transcript shows no etching) [Torres-Barcelo 2008]; I11L (RNA silencing suppressor activity increased compared to wild-type, Nicotiana benthamiana plant inoculated with infectious transcript shows etching) [Torres-Barcelo 2008]; I442M (no RNA silencing suppressor activity, Nicotiana benthamiana plant inoculated with infectious transcript shows no etching) [Torres-Barcelo 2008]; K309N (RNA silencing suppressor activity similar to wild-type, Nicotiana benthamiana plant inoculated with infectious transcript shows etching) [Torres-Barcelo 2008]; K454T (RNA silencing suppressor activity increased compared to wild-type, Nicotiana benthamiana plant inoculated with infectious transcript shows etching) [Torres-Barcelo 2008]; N193Y (RNA silencing suppressor activity similar to wild-type, Nicotiana benthamiana plant inoculated with infectious transcript shows no etching) [Torres-Barcelo 2008]
Variants in tobacco etch virus: N194D (RNA silencing suppressor activity similar to wild-type, Nicotiana benthamiana plant inoculated with infectious transcript shows no etching) [Torres-Barcelo 2008]; N200S (RNA silencing suppressor activity increased compared to wild-type, Nicotiana benthamiana plant inoculated with infectious transcript shows etching) [Torres-Barcelo 2008]; P311L (RNA silencing suppressor activity similar to wild-type, Nicotiana benthamiana plant inoculated with infectious transcript shows etching) [Torres-Barcelo 2008]; Q265H (RNA silencing suppressor activity similar to wild-type, Nicotiana benthamiana plant inoculated with infectious transcript shows etching) [Torres-Barcelo 2008]; R127G (no RNA silencing suppressor activity, Nicotiana benthamiana plant inoculated with infectious transcript shows no etching) [Torres-Barcelo 2008]; R165G (RNA silencing suppressor activity similar to wild-type, Nicotiana benthamiana plant inoculated with infectious transcript shows etching) [Torres-Barcelo 2008]; R240A/K241A/H242A (no RNA silencing suppressor activity, Nicotiana benthamiana plant inoculated with infectious transcript shows no etching) [Torres-Barcelo 2008]; R247A/K248A (no RNA silencing suppressor activity, Nicotiana benthamiana plant inoculated with infectious transcript shows no etching) [Torres-Barcelo 2008]; V135A (no RNA silencing suppressor activity, Nicotiana benthamiana plant inoculated with infectious transcript shows no etching) [Torres-Barcelo 2008]; V192A (RNA silencing suppressor activity reduced compared to wild-type, Nicotiana benthamiana plant inoculated with infectious transcript shows mild etching) [Torres-Barcelo 2008]; V355L (RNA silencing suppressor activity similar to wild-type, Nicotiana benthamiana plant inoculated with infectious transcript shows etching) [Torres-Barcelo 2008]; V419A (RNA silencing suppressor activity similar to wild-type, Nicotiana benthamiana plant inoculated with infectious transcript shows etching) [Torres-Barcelo 2008]; Y234H (RNA silencing suppressor activity similar to wild-type, Nicotiana benthamiana plant inoculated with infectious transcript shows etching) [Torres-Barcelo 2008]; Y344S (RNA silencing suppressor activity similar to wild-type, Nicotiana benthamiana plant inoculated with infectious transcript shows mild etching) [Torres-Barcelo 2008]; Y423H (RNA silencing suppressor activity increased compared to wild-type, Nicotiana benthamiana plant inoculated with infectious transcript shows etching) [Torres-Barcelo 2008]
Variants in tobacco etch virus: mutants used in compensatory evolution experiments: E299A (0.6127 RNA-silencing suppression activity relative to wild type, numeration corresponds to the location in the full polyprotein), E360A/D361A (0.1507 RNA-silencing suppression activity relative to wild type, numeration corresponds to the location in the full polyprotein), V192A (0.7388 RNA-silencing suppression activity relative to wild type, numeration corresponds to the location in the full polyprotein), Y423H (1.1020 RNA-silencing suppression activity relative to wild type, numeration corresponds to the location in the full polyprotein), E443K (1.2631 RNA-silencing suppression activity relative to wild type, numeration corresponds to the location in the full polyprotein), K454T (1.1592 RNA-silencing suppression activity relative to wild type, numeration corresponds to the location in the full polyprotein), mutations fixed during compensatory evolution experiments are also characterized by RNA-silencing suppression activity values [Torres-Barcelo 2010b]; mutations of a short variable region affect interactions with a microtubule-associated protein and induce necrotic responses in tobacco leaves [Haikonen 2013b]
Subunits in tobacco etch virus: dimer (the enzyme contains three domains with distinct functions) [Verchot-Lubicz 2004b]
Cloning in tobacco etch virus: in vitro translation of transcripts in rabbit reticulocyte lysate or wheat germ extract, expression in Escherichia coli as His-tagged protein [Verchot-Lubicz 2004b]; small and large scale functional expression in Pichia pastoris strain GS115 of the gene fused into the Saccharomyces cerevisiae alpha-mating factor secretory peptide coding region, plant transfection using the Myus persicae aphid vector [Ruiz-Ferrer 2004]; plasmid pTEV7DA with an infectious TEV clone used as source of wild-type virus and template for site-directed mutagenesis. Wild-type and mutants are cloned into pBIN61 vector, electroporation of Agrobacterium tumefaciens for transient expression assays and quantification of suppression activity. [Torres-Barcelo 2008]; as P1/HC-Pro, expressed in Nicotiana benthamiana [Ma 2009]; expression of HCPro with YN fused to the HCpro N terminus in Nicotiana benthamiana, and translation initiation factors eIF(iso)4E (Tiso4Eb and Piso4Eb) and eIF4E (T4Ea and P4Eb) of tobacco (T) and potato (P) with YC fused to the N- or C-terminus. Leaves are infiltrated with pairs of Agrobacterium strains expressing tester proteins tagged with the opposite halves of YFP [Ala-Poikela 2011]
Purification in tobacco etch virus: recombinant dimeric His-tagged HC-Pro proteinase from Escherichia coli [Verchot-Lubicz 2004b]; recombinant enzyme from transfected plants and from Pichia pastoris GS115, purification of TEV virion particles [Ruiz-Ferrer 2004]
Names used in tobacco etch virus: HC-Pro [Verchot-Lubicz 2004b, Torres-Barcelo 2008, Ma 2009, Torres-Barcelo 2010a, Torres-Barcelo 2010b]; the enzyme belongs to the C6 peptidase family [Verchot-Lubicz 2004b]; potyvirus helper component proteinase [Verchot-Lubicz 2004b]; helper component protease [Torres-Barcelo 2010b]; HcPro [Ala-Poikela 2011, Haikonen 2013b, Valli 2018]; helper component proteinase [Ala-Poikela 2011, Valli 2018]

Protein in zucchini yellow mosaic virus: studied in [Verchot 1998, Maia 1996b, Desbiez 2010, Wu 2010]; P18479 (engineered to encode six histidines within the gene of the HCPro) [Dombrovsky 2007, Shiboleth 2007]; ZYMV [Boonrod 2011, Jamous 2011]; A1DU45 (polyprotein, sequence ID of mutant HC-ProFINK protein is A1DU46; ZYMV) [Fuellgrabe 2011]
Natural substrates and products in zucchini yellow mosaic virus: HC-Pro + H2O -> ? (the helper component proteinase HC-Pro is a multifunctional protein with three domains: the N-terminal third contributes to viral replication and aphid transmission, the central domain is required for viral vascular transport, and the C-terminal third contains the proteolytic domain. Proteolytic procession occurs at a Gly-Gly bond at its C-terminus. A Tyr-Xaa-Val-Gly-Gly sequence surrounding the cleavage site is highly conserved. The residues Cys649 and His722 within the proteolytic domain are essential for proteolysis) [Verchot 1998]; HC-Pro + H2O -> ? [Maia 1996b]; conserved FRNK Box in the helper component proteinase HC-Pro of zucchini yellow mosaic virus identified as a binding region for small RNAs and as a region associated with virus symptoms [Shiboleth 2007]; the helper component-proteinase of the Zucchini yellow mosaic virus inhibits the Arabidopsis thaliana Hua Enhancer 1 methyltransferase, HEN1, activity in vitro [Jamous 2011]
Substrates and products in zucchini yellow mosaic virus: analysis of RNA-binding activity of HC-Pro by EMSA, overview [Fuellgrabe 2011]
Specific activity in zucchini yellow mosaic virus: zucchini yellow mosaic virus carried within the stylets of aphids, in vitro association between the potyviral helper component protease HCPro protein and a component of the aphid cuticle of the aphid Myzus persicae identified, protein extracts with two HCPro proteins, differing by the presence of amino acid residues K or E in the KLSC domain used for binding studies, HCPro protein with KLSC but not with ELSC found to bind proteins of Myzus persicae, role of the HC-Pro protein as a putative aphid cuticular receptor suggested [Dombrovsky 2007]; mutant analysis of the conserved FRNK domain in the helper component proteinase HC-Pro, mutation in the FRNK motif of HC-Pro protein attenuates symptoms after virus infection without reducing initial HC-Pro protein levels, FRNK domain identified as a probable point of contact with siRNA and miRNA duplexes, analyzed by small RNA-specific microarray, mobility shift assays and GFP suppression assay, sequence similarity of FRNK motif in potyviruses compared [Shiboleth 2007]
Function in zucchini yellow mosaic virus: evolution (amino acids essential for the proteolytic activity of ZYMV HC-Pro are distinct from those of the tobacco etch virus HC-Pro, although the amino acid sequences in the proteolytic active domain are conserved among potyviruses) [Boonrod 2011]; physiological function (besides its RNA silencing suppressor, RSS, activity, HC-Pro also exhibits protease, the multifunctional helper component proteinase of potyviruses contains an autoproteolytic function that, together with the protein 1 and NIa proteinase, EC 3.4.22.44, processes the polyprotein into mature proteins) [Boonrod 2011]; physiological function (with respect to its silencing suppressor function, small RNA binding appears to be the major activity of HC-Pro. HC-Pro also exhibits other suppressor activities. HC-Pro inhibits the Arabidopsis thaliana Hua Enhancer 1, HEN1, activity, for suppression of plant RNA silencing as a mechanism of the pathogen for survival in the host cell, overview. The RNA methyltransferase HEN1 is responsible for the 3'-terminal 2'-O-methylation of sRNAs) [Jamous 2011]; malfunction (a point mutation in the highly conserved FRNK box produces the HC-ProFINK protein that shows no sRNA binding) [Fuellgrabe 2011]; physiological function (HC-Pro is a helper component-proteinase which acts as a multifunctional protein in the potyviral life cycle. Apart from its proteolytic activity, HC-Pro has the capacity to bind duplex small RNAs) [Fuellgrabe 2011]
Variants in zucchini yellow mosaic virus: Y309A (defective in aphid transmission activity) [Maia 1996b]; D458G (no effect on zucchini yellow mosaic virus symptoms) [Desbiez 2010]; D506Y (very mild symptoms of zucchini yellow mosaic virus infection) [Desbiez 2010]; E396N (affects symptom severity and viral pathogenicity) [Wu 2010]; F205L (affects symptom severity and viral pathogenicity) [Wu 2010]; R180I (affects symptom severity and viral pathogenicity) [Wu 2010]; R180I/E396N (induces transient leaf mottling, affects symptom severity and viral pathogenicity) [Wu 2010]; R180I/F205L/E396N (the mutant is completely defective in its capacity to block miRNA regulation) [Wu 2010]; deletion of the first 93 residues of the N-terminus of ZYMV HC-Pro. Mutation of the conserved Gly456 residue does not affect the autoproteolytic activity of ZYMV HC-Pro [Boonrod 2011]; generation of different N- and C-terminal truncated DELTA HC-Pro constructs, i.e. comprising residues 93-456, 114-456, and 139-456, or 1-322, 1-350, and 1-372, construction of recombinant mutant MBP:HA-HC-ProFRNK, MBP:HAHC-ProFINK, and truncated MBP:HA-HC-ProFRNK. HC-ProFRNK/FINK clearly inhibits Arabidopsis thaliana HEN1 activity in vitro. HC-ProFRNK/FINK, but not the truncated proteins HC-Pro 93-456, and HC-Pro 1-372 displaying decreased in vitro affinity for AtHEN1 binding, inhibits the methyltransferase activity of AtHEN1 in vitro [Jamous 2011]; a point mutation in the highly conserved FRNK box produces the HC-ProFINK protein that shows no sRNA binding [Fuellgrabe 2011]
Subunits in zucchini yellow mosaic virus: x * 99000, recombinant MBP-tagged wild-type enzyme, SDS-PAGE [Jamous 2011]
Molecular weight in zucchini yellow mosaic virus: 126000 Da (recombinant MBP:HA-HC-Pro:GFP) [Boonrod 2011]; 99000 Da (x * 99000, recombinant MBP-tagged wild-type enzyme, SDS-PAGE) [Jamous 2011]
pH optimum in zucchini yellow mosaic virus: 8 (assay at) [Jamous 2011]; 7.5 (sRNA binding assay at) [Fuellgrabe 2011]
Temperature optimum in zucchini yellow mosaic virus: 37 °C (assay at) [Jamous 2011]; 37 °C (sRNA binding assay at) [Fuellgrabe 2011]
Cloning in zucchini yellow mosaic virus: expressed in Escherichia coli [Dombrovsky 2007]; binary constructs for overexpression of helper component proteinase HC-Pro in Tobacco etch virus generated, overexpression in Nicotina benthamiana via infiltration with Agrobacterium tumefaciens shown, binary vector pBin19-GFP used, pHannibal vector used for GFP-silencing inverted-repeat constructs [Shiboleth 2007]; expressed in Arabidopsis [Wu 2010]; functional expression of wild-type MBP:HA-HC-Pro:GFP and truncated mutant MBP:HA-HC-Pro:GFP N1, i.e. enzyme tagged with HA, GFP, and maltose-binding protein, in Escherichia coli leads to autoproteolytic cleavage of the green fluorescent protein, GFP [Boonrod 2011]; expression of wild-type and mutant enzymes in Escherichia coli strain BL21(DE3) [Jamous 2011]; expression of His6-tagged or MBP-fused wild-type enzyme and of MBP-fused mutant HC-ProFINK protein in Escherichia coli strain BL21 (DE3) [Fuellgrabe 2011]
Purification in zucchini yellow mosaic virus: HC-Pro protein, wild-type and mutant protein, gel filtration [Dombrovsky 2007]; mutant and wild-type of HC-Pro proteins, SDS-PAGE [Shiboleth 2007]; recombinant MBP-tagged wild-type and mutant enzymes from Escherichia coli strain BL21(DE3) by affinity purification using amylose magnetic beads [Jamous 2011]; recombinant N-terminally His6-tagged or MBP-fused wild-type enzyme and MBP-fused mutant HC-ProFINK protein from Escherichia coli strain BL21 (DE3) by affinity chromatography [Fuellgrabe 2011]
Names used in zucchini yellow mosaic virus: HC-Pro protein [Dombrovsky 2007, Shiboleth 2007]; HC-Pro [Desbiez 2010, Wu 2010, Boonrod 2011, Jamous 2011, Fuellgrabe 2011]; helper component protease [Desbiez 2010]; helper component-proteinase [Wu 2010, Fuellgrabe 2011]; helper component proteinase [Boonrod 2011]

Protein in Wheat streak mosaic virus: i.e. WSMV [Stenger 2005]; studied in [Stenger 2006a, Valli 2018]; WSMV-Sidney 81, infectious clone pS81-SA analyzed [Young 2007, Stenger 2006b]
Natural substrates and products in Wheat streak mosaic virus: the enzyme is required for wheat streak mosaic virus transmission by the wheat curl mite, Aceria tosichella, and cannot be replaced by the enzyme of Turnip mosaic virus or Agropyron mosaic virus, while the enzymes of divergent strains function in eriophyd mite transmission assays, overview [Stenger 2005]
Substrates and products in Wheat streak mosaic virus: zinc-finger like motif His13-X2-Cys16-X29-Cys46-X2-Cys49 in the helper component protease HC-Pro found to be essential for vector transmission [Young 2007]
Specific activity in Wheat streak mosaic virus: amino acid substitutions in the helper component protease HC-Pro evaluated for effects on virus transmission by the wheat curl mite Aceria tosichella, vector transmission shown to be abolished after alanine substitution at cysteine residues 16, 46 and 49, measurement by determination of infectivity rate [Young 2007]; infectivity assays described, GUS assay performed to assess ability of mutants of HC-Pro protein establishing primary infection foci on inoculated leaves, mutants generated of helper component protease HC-Pro protein summarized, proteinase assays performed to determine whether substitution mutations of HC-Pro protein that altered pathogenicity phenotype also affect auto-proteolysis, in all attenuated mutants retained auto-proteolytic activity of HC-Pro protein observed, activity reduced or absent among mutants unable to establish infection foci [Stenger 2006b]
Function in Wheat streak mosaic virus: metabolism (interaction with viral proteins VPg and CI and allocation of the proteins at the tip of virions) [Valli 2018]
Variants in Wheat streak mosaic virus: enzyme replacements, overview [Stenger 2005]; construction of deletion mutants of the enzyme with 5'-proximal deletions of 12 to 720 nucleotides, mutant infection of wheat analysis, overview [Stenger 2006a]; C16A (substitution mutants introduced into amino-proximal region of helper component protease HC-Pro, vector transmission abolished) [Young 2007]; C16AC20A (double mutant generated, vector transmission abolished) [Young 2007]; C20A (no effects on vector transmission) [Young 2007]; C20R (no effects on vector transmission, randomized substitution) [Young 2007]; C46A (vector transmission abolished) [Young 2007]; C49A (vector transmission abolished) [Young 2007]; C49AC46A (double mutant generated, vector transmission abolished) [Young 2007]; K7N (no effects on vector transmission, randomized substitution) [Young 2007]; N19I (no effects on vector transmission, randomized substitution) [Young 2007]; R45K (no effects on vector transmission, randomized substitution) [Young 2007]; mutant generation within coding region of helper component protease HC-Pro protein, nine synonymous substitutions and 15 of 25 non-synonymous substitutions shown to be without phenotypic effect, four non-synonymous substitutions, including one reverting to wild type, shown to disply attenuated systemic infection, six non-synonymous substitutions and one nonsense substitution shown to display abolished systemic infectivity [Stenger 2006b]
Subunits in Wheat streak mosaic virus: nested deletion and domain mapping for enzyme analysis, overview [Stenger 2006a]
Cloning in Wheat streak mosaic virus: genetic organization, enzyme replacements, overview [Stenger 2005]; nucleotide and amino acid sequence determination, coding region of 1152 nucleotides, expression of wild-type and deletion mutants in recombinant Wheat streak mosaic virus in wheat [Stenger 2006a]; subcloned into pALTER vector for generation of substitution mutations by site-directed mutagenesis [Young 2007]; fragment of pS81-SA containing the HC-Pro protein coding region used for generation of substitution mutations, ligation into pGEM5zf+ and transformation into Escherichia coli DH5a, 250 PCR-generated clones screened for mutations by single-strand conformation polymorphism SSCP analysis [Stenger 2006b]
Purification in Wheat streak mosaic virus: recombinant HC-Pro protein, SDS-PAGE [Stenger 2006b]
Application in Wheat streak mosaic virus: agriculture (functional characterization of plant virus proteins) [Stenger 2006b]
Names used in Wheat streak mosaic virus: HC-Pro [Stenger 2005, Stenger 2006a]; helper component-proteinase [Stenger 2005]; HC-Pro protein [Young 2007, Stenger 2006b]; HcPro [Valli 2018]; helper component proteinase [Valli 2018]

References:
[Kasschau 1995] Kasschau, K.D.; Carrington, J.C. Requirement for HC-Pro processing during genome amplification of tobacco etch potyvirus (1995), Virology, 209, 268-273.
[Verchot 1998] Verchot, J. Potyvirus helper component proteinase (1998), Handbook of proteolytic enzymes (Barrett, A. J. , Rawlings, N. D. , Woessner, J. F. , eds. ) Academic Press, , 677-679.
[Maia 1996b] Maia, I.G.; Haenni, A.L.; Bernardi, F. Potyviral HC-Pro: a multifunctional protein (1996), J. Gen. Virol., 77, 1335-1341.
[Carrington 1992] Carrington, J.C.; Herndon, K.L. Characterization of the potyviral HC-pro autoproteolytic cleavage site (1992), Virology, 187, 308-315.
[Verchot-Lubicz 2004b] Verchot-Lubicz, J. Potyvirus helper component proteinase (2004), Handbook of Proteolytic Enzymes (Barrett, A. J. ; Rawlings, N. D. ; Woessner, J. F. ; eds. ), 2, 1262-1264.
[Ruiz-Ferrer 2004] Ruiz-Ferrer, V.; Goytia, E.; Martinez-Garcia, B.; Lopez-Abella, D.; Lopez-Moya, J.J. Expression of functionally active helper component protein of Tobacco etch potyvirus in the yeast Pichia pastoris (2004), J. Gen. Virol., 85, 241-249.
[Stenger 2005] Stenger, D.C.; Hein, G.L.; Gildow, F.E.; Horken, K.M.; French, R. Plant virus HC-Pro is a determinant of eriophyid mite transmission (2005), J. Virol., 79, 9054-9061.
[Stenger 2006a] Stenger, D.C.; Hein, G.L.; French, R. Nested deletion analysis of Wheat streak mosaic virus HC-Pro: mapping of domains affecting polyprotein processing and eriophyid mite transmission (2006), Virology, 350, 465-474.
[Young 2007] Young, B.A.; Hein, G.L.; French, R.; Stenger, D.C. Substitution of conserved cysteine residues in wheat streak mosaic virus HC-Pro abolishes virus transmission by the wheat curl mite (2007), Arch. Virol., 152, 2107-2111.
[Stenger 2006b] Stenger, D.C.; Young, B.A.; French, R. Random mutagenesis of wheat streak mosaic virus HC-Pro: non-infectious interfering mutations in a gene dispensable for systemic infection of plants (2006), J. Gen. Virol., 87, 2741-2747.
[Dombrovsky 2007] Dombrovsky, A.; Gollop, N.; Chen, S.; Chejanovsky, N.; Raccah, B. In vitro association between the helper component-proteinase of zucchini yellow mosaic virus and cuticle proteins of Myzus persicae (2007), J. Gen. Virol., 88, 1602-1610.
[Shiboleth 2007] Shiboleth, Y.M.; Haronsky, E.; Leibman, D.; Arazi, T.; Wassenegger, M.; Whitham, S.A.; Gaba, V.; Gal-On, A. The conserved FRNK box in HC-Pro, a plant viral suppressor of gene silencing, is required for small RNA binding and mediates symptom development (2007), J. Virol., 81, 13135-13148.
[Torres-Barcelo 2008] Torres-Barcelo, C.; Martin, S.; Daros, J.A.; Elena, S.F. From hypo- to hypersuppression: effect of amino acid substitutions on the RNA-silencing suppressor activity of the Tobacco etch potyvirus HC-Pro (2008), Genetics, 180, 1039-1049.
[Ma 2009] Ma, P.; Liu, J.; He, H.; Yang, M.; Li, M.; Zhu, X.; Wang, X. A viral suppressor P1/HC-Pro increases the GFP gene expression in agrobacterium-mediated transient assay (2009), Appl. Biochem. Biotechnol., 158, 243-252.
[Torres-Barcelo 2010a] Torres-Barcelo, C.; Daros, J.A.; Elena, S.F. HC-Pro hypo- and hypersuppressor mutants: differences in viral siRNA accumulation in vivo and siRNA binding activity in vitro (2010), Arch. Virol., 155, 251-254.
[Desbiez 2010] Desbiez, C.; Girard, M.; Lecoq, H. A novel natural mutation in HC-Pro responsible for mild symptomatology of Zucchini yellow mosaic virus (ZYMV, Potyvirus) in cucurbits (2010), Arch. Virol., 155, 397-401.
[Torres-Barcelo 2010b] Torres-Barcelo, C.; Daros, J.A.; Elena, S.F. Compensatory molecular evolution of HC-Pro, an RNA-silencing suppressor from a plant RNA virus (2010), Mol. Biol. Evol., 27, 543-551.
[Wu 2010] Wu, H.W.; Lin, S.S.; Chen, K.C.; Yeh, S.D.; Chua, N.H. Discriminating mutations of HC-Pro of zucchini yellow mosaic virus with differential effects on small RNA pathways involved in viral pathogenicity and symptom development (2010), Mol. Plant Microbe Interact., 23, 17-28.
[Boonrod 2011] Boonrod, K.; Fuellgrabe, M.W.; Krczal, G.; Wassenegger, M. Analysis of the autoproteolytic activity of the recombinant helper component proteinase from zucchini yellow mosaic virus (2011), Biol. Chem., 392, 937-945.
[Jamous 2011] Jamous, R.M.; Boonrod, K.; Fuellgrabe, M.W.; Ali-Shtayeh, M.S.; Krczal, G.; Wassenegger, M. The helper component-proteinase of the Zucchini yellow mosaic virus inhibits the Hua Enhancer 1 methyltransferase activity in vitro (2011), J. Gen. Virol., 92, 2222-2226.
[Ala-Poikela 2011] Ala-Poikela, M.; Goytia, E.; Haikonen, T.; Rajamaeki, M.L.; Valkonen, J.P. Helper component proteinase of the genus Potyvirus is an interaction partner of translation initiation factors eIF(iso)4E and eIF4E and contains a 4E binding motif (2011), J. Virol., 85, 6784-6794.
[Fuellgrabe 2011] Fuellgrabe, M.W.; Boonrod, K.; Jamous, R.; Moser, M.; Shiboleth, Y.; Krczal, G.; Wassenegger, M. Expression, purification and functional characterization of recombinant Zucchini yellow mosaic virus HC-Pro (2011), Protein Expr. Purif., 75, 40-45.
[Haikonen 2013b] Haikonen, T.; Rajamaeki, M.L.; Tian, Y.P.; Valkonen, J.P. Mutation of a short variable region in HCpro protein of potato virus A affects interactions with a microtubule-associated protein and induces necrotic responses in tobacco (2013), Mol. Plant Microbe Interact., 26, 721-733.
[Valli 2018] Valli, A.A.; Gallo, A.; Rodamilans, B.; Lopez-Moya, J.J.; Garcia, J.A. The HCPro from the Potyviridae family an enviable multitasking Helper Component that every virus would like to have (2018), Mol. Plant Pathol., 19, 744-763 .